Caption: Canonical tumor-suppressive function of the wild-type PP2A holoenzyme. The PP2A holoenzyme, composed of the scaffold Aα subunit (encoded by PPP2R1A), catalytic C subunit, and regulatory B subunit, dephosphorylates multiple oncogenic kinases. PP2A removes the activating phosphate group from AKT at Ser-473, thereby inhibiting the PI3K/AKT/mTOR pathway and suppressing cell growth. Similarly, dephosphorylation of MEK and ERK attenuates MAPK signaling and reduces proliferation. PP2A also regulates β-catenin within the Wnt pathway, preventing tumorigenesis. Collectively, these actions underscore PP2A’s role as a master tumor suppressor
Paper: The role of PPP2R1A variants in gynecologic malignancies: a paradigm shift in immuno-oncology. Junying Chen, et al. J Transl Med. 2026;24(NA). PMC13276999, F1
Pathway figure: Canonical tumor-suppressive function of the wild-type PP2A holoenzyme
